Transcription factor: TFAP4 (transcription factor AP-4)
Species: Homo sapiens
Database: CollecTRI
Content: signed transcription factor to target gene interactions collected from curated and text-mined resources

Activated targets (4):
- CDKN1A (cyclin dependent kinase inhibitor 1A): ExTRI, TRRUST; PMID 18818310, 19270520, 23874636
- PENK (proenkephalin): DoRothEA-A; PMID 1828294
- SALL2 (spalt like transcription factor 2): ExTRI, SIGNOR, TRRUST; PMID 21228219, 24040083
- TGFB1 (transforming growth factor beta 1): CytReg, ExTRI; PMID 12794825

Repressed targets (6):
- AGT (angiotensinogen): ExTRI, NTNU curated; PMID 9931457
- CD4 (CD4 molecule): ExTRI, NTNU curated; PMID 21873191
- CEBPA (CCAAT enhancer binding protein alpha): ExTRI, NTNU curated; PMID 17239350
- LTA (lymphotoxin alpha): CytReg; PMID 15052269
- MDM2 (MDM2 proto-oncogene): ExTRI, GEREDB, SIGNOR, TRRUST; PMID 14990790, 19505873
- PPP2R2B (protein phosphatase 2 regulatory subunit Bbeta): ExTRI, TRRUST; PMID 20533062

Targets with no sign in the literature, counted as activated by default (27):
- TARBP2 (TARBP2 subunit of RISC loading complex): ExTRI; PMID 16343534
- IL1B (interleukin 1 beta): ExTRI; PMID 12794825
- CLCN5 (Cl-/H+ antiporter 5): TRRUST; PMID 15086899
- NF1 (neurofibromin 1): ExTRI; PMID 12234688
- CLDN7 (claudin 7): NTNU curated; PMID 23752226
- BGLAP (bone gamma-carboxyglutamate protein): NTNU curated; PMID 23752226
- LCP1 (lymphocyte cytosolic protein 1): ExTRI; PMID 16281503
- DBH (dopamine beta-hydroxylase): ExTRI; PMID 18338249
- IER3 (immediate early response 3): ExTRI, NTNU curated; PMID 11844788
- CLDN1 (claudin 1): NTNU curated; PMID 23752226
- PTPN6 (protein tyrosine phosphatase non-receptor type 6): ExTRI, NTNU curated; PMID 21719561
- IKZF3 (IKAROS family zinc finger 3): ExTRI, NTNU curated; PMID 17383641
- SNAI1 (snail family transcriptional repressor 1): NTNU curated; PMID 23752226
- FN1 (fibronectin 1): ExTRI, NTNU curated; PMID 23752226
- VIM (vimentin): NTNU curated; PMID 23752226
- MAPK8 (mitogen-activated protein kinase 8): ExTRI; PMID 21719561
- PIN1 (peptidylprolyl cis/trans isomerase, NIMA-interacting 1): ExTRI; PMID 20580132
- TFAP4 (transcription factor AP-4): ExTRI; PMID 16540471, 17239350
- CLDN4 (claudin 4): NTNU curated; PMID 23752226
- OGG1 (8-oxoguanine DNA glycosylase): ExTRI; PMID 15929986, 20837600
- MUC4 (mucin 4, cell surface associated): TRRUST; PMID 11418607
- CDH1 (cadherin 1): ExTRI, NTNU curated; PMID 23752226
- TRA2B (transformer 2 beta homolog): ExTRI; PMID 14990790
- IFNG (interferon gamma): ExTRI, GEREDB, NTNU curated, TRRUST; PMID 12836278
- APP (amyloid beta precursor protein): ExTRI; PMID 1380960, 8541835
- LGR5 (leucine rich repeat containing G protein-coupled receptor 5): ExTRI, NTNU curated; PMID 23752226
- CD44 (CD44 molecule (IN blood group)): ExTRI, NTNU curated; PMID 23752226
